SPTAN1: pathway-derived functional interactions
Reactome functional interaction network. Organism: Homo sapiens.

- SPTAN1 acts on [catalysis] HRAS, KRAS, NRAS.
- SPTAN1 is acted on by [activation, catalysis] CASP3.
- SPTAN1 is acted on by [activation] CAPN1, OTOG, OTOGL, RAC1, STRC.
- SPTAN1 is acted on by [catalysis, same complex, shared input] PTK2, PTPRA.
- SPTAN1 is acted on by [catalysis] SRC.
- SPTAN1 is functionally linked, without direction, to [predicted, same complex, shared input] ACTN1.
- SPTAN1 is functionally linked, without direction, to [same complex, shared input] ACTN3, ACTR10, ACTR1A, ANK1, ANK2, ANK3, ARCN1, ARF4, ARFGAP1, ARFGAP2, ARFGAP3, BET1, BET1L, CAPZA1, CAPZA2, CAPZA3, CAPZB, CD55, CD59, COG1, COG2, COG3, COG4, COG5, COG6, COG7, COG8, COPA, COPB1, COPB2, COPE, COPG1, COPG2, COPZ1, COPZ2, DCTN1, DCTN2, DCTN3, DCTN4, DCTN5, DCTN6, DYNC1H1, DYNC1I1, DYNC1I2, DYNC1LI1, DYNC1LI2, DYNLL1, DYNLL2, FOLR1, FYN, GBF1, GOLGA2, GOLGB1, GORASP1, GOSR1, GOSR2, GRB2, HEL-S-105, INS, ITGB1, KCNQ2, KCNQ3, KDELR1, KIRREL1, L1CAM, NCAM1, NPHS1, RAB1B, SCN1B, SCN5A, SOS1, STX5, TMED10, TMED2, TMED3, TMED7, TMED9, TMEM115, USO1, YKT6.
- SPTAN1 is functionally linked, without direction, to [same complex] CASK, CDH23, CIB2, CLIC5, EPB41L1, EPB41L3, EPS8, EPS8L2, ESPN, ESPNL, EZR, FSCN2, GRXCR1, GRXCR2, GSN, JAK2, LHFPL5, MPP1, MSN, MYH9, MYO15A, MYO1C, MYO3A, MYO3B, MYO7A, NFASC, NRCAM, PCDH15, PJVK, PLS1, RDX, RIPOR2, SPTB, SPTBN1, SPTBN2, SPTBN4, SPTBN5, TMC1, TMC2, TMIE, TPRN, TRIOBP, TWF1, TWF2, USH1C, USH1G, WHRN, XIRP2.
- SPTAN1 is functionally linked, without direction, to [same reaction] RHOA.